Development on Citrus medica infected with ‘Candidatus Liberibacter asiaticus’ has sex-specific and -nonspecific impacts on adult Diaphorina citri and its endosymbionts
Development on Citrus medica infected with ‘Candidatus Liberibacter asiaticus’ has sex-specific and -nonspecific impacts on adult Diaphorina citri and its endosymbionts. Laurynne C. Coates, et al. PLoS One. 2020;15(10):e0239771. PMC7537882, F9

DEGs (represented with a ‘T’), or DAPs (represented with a ‘P’) for males are depicted with the male sex symbol while those for females are depicted with the female sex symbol. Metabolites are highlighted in the left half if they were measured/differentially abundant in males, and are highlighted in the right half if they were measured/differentially abundant in females. Up-regulated DEGs/DAPs/DAMs are in red, down-regulated DEGs/DAPs/DAMs are in blue, measured but non-DAMs are highlighted in gray, and if some subunits or genes/proteins for the same enzyme are up-regulated and down-regulated then they are depicted in purple.
